Caption: Pharmacodynamic profile of Mdivi‐1. Mdivi‐1 confers cytoprotection by employing a Drp1‐dependent inhibition of Bax/Bak‐mediated apoptosis, activating the RISK pathway, upregulating mitochondrial large conductance Ca2+and voltage activated K+ (Mito‐BK) channel as well as reducing ROS. Its cytotoxic effect is exerted independent of Drp1 and through activation of Noxa‐mediated apoptosis. Mdivi‐1 also exerts an inhibitory effect on hyperproliferative cells by inducing G2/M cell cycle arrest and impairs mitosis. Bak, Bcl2‐antagonist/killer 1; Bax, Bcl2‐associated X protein; DNA, deoxyribonucleic acid; Drp1, dynamin‐related protein 1; G2/M, second gap/mitosis; Mito‐BK, mitochondrial big potassium channel; RISK, reperfusion injury salvation kinase; ROS, reactive oxygen species.
Paper: Mitochondrial fission – a drug target for cytoprotection or cytodestruction?. Ayeshah A. Rosdah, et al. Pharmacol Res Perspect. 2016 Jun;4(3):e00235. PMC4876145, F2
Pathway figure: Pharmacodynamic profile of Mdivi‐1
